MNXR96541: Phosphatidylinositol synthase (Homo sapiens, C18:2,C18:1)

Reaction: CMP + Phosphatidylinositol (homo sapiens, C18:2, C18:1) = myo-inositol + CDP diacylglycerol (homo sapiens, C18:2, C18:1)
Not balanced or not checked.
Compounds:
- CMP (MNXM1103302; chebi:60377), C9H12N3O8P, charge -2, SMILES NC1=NC(=O)N([C@@H]2O[C@H](COP(=O)([O-])[O-])[C@@H](O)[C@H]2O)C=C1
- Phosphatidylinositol (homo sapiens, C18:2, C18:1) (MNXM147286; biggM:pail_hs_18_2_18_1)
- myo-inositol (MNXM1105941; chebi:17268), C6H12O6, charge 0, SMILES O[C@H]1[C@H](O)[C@@H](O)[C@H](O)[C@@H](O)[C@H]1O
- CDP diacylglycerol (homo sapiens, C18:2, C18:1) (MNXM148133; biggM:cdpdag_hs_18_2_18_1)

The same reaction in each source database:
- BiGG CDIPTr_18_2_18_1 (Phosphatidylinositol synthase (Homo sapiens, C18:2,C18:1)): CMP C9H12N3O8P + H+ + Phosphatidylinositol (homo sapiens, C18:2, C18:1) = Myo-Inositol + CDP diacylglycerol (homo sapiens, C18:2, C18:1)
